Penconazole: biotransformation pathway (enviPath, EAWAG-SOIL)

Aerobic laboratory soil degradation studies and field soil dissipation trials demonstrated that penconazole is degraded under non-sterile incubation conditions to several metabolites and non-extractable residues and progressively but slowly mineralised to carbon dioxide. Penconazole was essentially stable under anaerobic conditions and in aerobic sterile soil and only very slowly degraded via photolysis on a soil surface. The principle mechanism of penconazole degradation in soil is therefore via aerobic soil microorganisms. Degradation is thought to proceed principally via oxidation of the aliphatic side chain yielding CGA 179944, i.e. 2-(2,4-dichloro-phenyl)-3-1,2,4-triazol-1-yl-propionic acid. Bridge cleavage leads either directly or via the intermediate CGA 142856 (1,2,4-triazol-1-yl-acetic acid) to CGA 71019 (1H-1,2,4-triazole). Finally, probably via formation of further minor polar degradates, the last metabolic steps generate carbon dioxide and non-extractable (bound) residues. CGA 71019 is unstable in aerobic soil and no significant extractable metabolites are observed; its principal fate is believed to lead to the high formation of bound residues and some carbon dioxide. Under anaerobic conditions primary degradation of the penconazole metabolite CGA 71019 is low. Dissipation under anaerobic conditions is characterised by a continuous formation of CGA 142856, a moderate plateau of nonextractable residues and a negligible formation of CO2. Most metabolites found in aerobic penconazole degradation studies were minor metabolites accounting for less than 5 % of the applied radioactivity (AR). Identification was not generally possible due to the low amounts formed and transient occurrence. CGA 71019 (1H-1,2,4-triazole) was the most prominent metabolite found at peak levels of 20 to 40 % AR. The metabolite CGA 179944 is an intermediate metabolite with a slightly delayed degradation (DT50 values of 4.5 to 15.5 days) and a maximum peak of 7 % AR under aerobic conditions. In one early study where non-standard conditions were used (e.g. dry soils, low temperatures) and the incubation period was extended up to 1 year, CGA 179944 reached up to 19 % AR. However, these artificial laboratory conditions are known to reduce microbial activity in the soil and are thought unlikely to represent behaviour under normal use conditions. Only two metabolites exceeded 10 % AR: CGA 179944 with a maximum of 18.9 % AR and CGA 71019 with a maximum of 38.6 % AR. Under standard aerobic conditions concentrations decreased towards the end of the studies. No degradation products derived from the phenyl-moiety of penconazole were detected indicating a rapid dissipation by a rather moderate mineralisation in combination with the formation of significant amounts of non-extractable residues. The mineralisation of penconazole to carbon dioxide in most studies proceeded continuously but slowly throughout the aerobic incubation periods since dissipation of penconazol from soil is mainly accompanied by the formation of significant amounts of metabolites and nonextractable residues. Based on a standard incubation time of 100 days mineralisation rate for penconazole has to be classified as being negligible with CO2 formation below 10 % in most studies. Within an incubation time of 6 to 12 months penconazole is mineralised in laboratory studies up to ca. 38 % AR, depending on soil type, soil moisture, temperature and application rate. Data from comparable experiments with both radiolabels indicated that degradation to carbon dioxide was about one order of magnitude more efficient in the phenyl-ring than in the triazole-ring. A greater efficiency in mineralisation could be also demonstrated for lower application rates though the difference was only about a factor of two. Dissipation of penconazole in most studies is accompanied by the formation of a significant proportion of non-extractable residues . The formation of non-extractable residues reaches a maximum of between 20 and 40 % AR over a period of 6 to 12 months. Organic matter fractionation demonstrated that about two thirds of the non-extractable residues were associated with the humic and fulvic acid fractions, whilst one third was still bound to the insoluble humin fraction even after excessive extraction. Therefore, organic matter fractionation demonstrated the strong incorporation of a significant proportion of penconazole equivalents into the soil matrix.